LPS lipid A biosynthesis in Haemophilus influenzae (strain PittGG)

Class: Bacterial outer membrane biogenesis

Member: Bifunctional protein GlmU, gene glmU (CGSHiGG_06470), UniProt A5UHD3, EC 2.7.7.23, 2.3.1.157
  alpha-D-glucosamine 1-phosphate + acetyl-CoA = N-acetyl-alpha-D-glucosamine 1-phosphate + CoA + H(+) [RHEA:13725]
  N-acetyl-alpha-D-glucosamine 1-phosphate + UTP + H(+) = UDP-N-acetyl-alpha-D-glucosamine + diphosphate [RHEA:13509]
  Cofactors: Mg(2+)
  Location: Cytoplasm
  Function: Catalyzes the last two sequential reactions in the de novo biosynthetic pathway for UDP-N-acetylglucosamine (UDP-GlcNAc). The C-terminal domain catalyzes the transfer of acetyl group from acetyl coenzyme A to glucosamine-1-phosphate (GlcN-1-P) to produce N-acetylglucosamine-1-phosphate (GlcNAc-1-P), which is converted into UDP-GlcNAc by the transfer of uridine 5-monophosphate (from uridine 5-triphosphate), a reaction catalyzed by the N-terminal domain.
  Evidence for the pathway: by sequence model
Member: Lipid-A-disaccharide synthase, gene lpxB (CGSHiGG_08930), UniProt A5UII8, EC 2.4.1.182
  a lipid X + a UDP-2-N,3-O-bis[(3R)-3-hydroxyacyl]-alpha-D-glucosamine = a lipid A disaccharide + UDP + H(+) [RHEA:67828]
  Function: Condensation of UDP-2,3-diacylglucosamine and 2,3-diacylglucosamine-1-phosphate to form lipid A disaccharide, a precursor of lipid A, a phosphorylated glycolipid that anchors the lipopolysaccharide to the outer membrane of the cell.
  Evidence for the pathway: by sequence model
